Regulon: SgaR regulon
Organism: Edwardsiella tarda EIB202
Source: RegPrecise 3
Regulator type: Transcription factor
Regulation mode: repressor
Size: 4 genes in 2 operons
Method: comparative genomics reconstruction; positions are relative to the first gene's start codon
Biological process: Ascorbate utilization
Effector: Ascorbate-6-phosphate
Regulator family: LacI
Regulator locus tag: ETAE_3025
Regulog: SgaR - Enterobacteriales

Regulated operons:
- sgaA-sgaB-sgaT. Sites: AAATGATAGCGCTATCACGA at -122 (score 6.1); ACTAGATAGCGCTACCATTG at -88 (score 5.8). Genes: sgaA (ETAE_3026): Ascorbate-specific PTS system, EIIA component (EC 2.7.1.-); sgaB (ETAE_3027): Ascorbate-specific PTS system, EIIB component (EC 2.7.1.69); sgaT (ETAE_3028): Ascorbate-specific PTS system, EIIC component.
- sgaR. Sites: CAATGGTAGCGCTATCTAGT at -242 (score 5.8); TCGTGATAGCGCTATCATTT at -208 (score 6.1). Genes: sgaR (ETAE_3025): Ascorbate utilization transcriptional regulator SgaR, LacI family.
